Gtf3c5: innate immunity interactions
Curated in InnateDB. Organism: Mus musculus.

Gtf3c5 interacts with Tal1 (physical association; Gtf3c5 dna). chromatin immunoprecipitation assay, hematopoietic progenitor cell, hematopoietic cell line, PMID 19346495